3-(2,4-dichloro-5-methoxyphenyl)-2-sulfanyl-4(3H)-quinazolinone
Homo sapiens, Comparative Toxicogenomics Database, MeSH C549041

3-(2,4-dichloro-5-methoxyphenyl)-2-sulfanyl-4(3H)-quinazolinone results in decreased expression of protein:
- PINK1, PRKN (PMID 29729358)

3-(2,4-dichloro-5-methoxyphenyl)-2-sulfanyl-4(3H)-quinazolinone results in decreased activity of protein:
- DNM1L (PMID 22821850)

3-(2,4-dichloro-5-methoxyphenyl)-2-sulfanyl-4(3H)-quinazolinone results in decreased expression of mRNA:
- MKI67 (PMID 27318970)

3-(2,4-dichloro-5-methoxyphenyl)-2-sulfanyl-4(3H)-quinazolinone affects the localization of protein:
- PTGS2 (PMID 27318970)

Interactions in context:
- 3-(2,4-dichloro-5-methoxyphenyl)-2-sulfanyl-4(3H)-quinazolinone inhibits the reaction [[BID protein results in increased activity of BAK1 protein] which results in increased secretion of CYCS protein] (PMID 18267088)
- 3-(2,4-dichloro-5-methoxyphenyl)-2-sulfanyl-4(3H)-quinazolinone inhibits the reaction [[BID protein results in increased activity of BAX protein] which results in increased secretion of CYCS protein] (PMID 18267088)
- 3-(2,4-dichloro-5-methoxyphenyl)-2-sulfanyl-4(3H)-quinazolinone inhibits the reaction [Dihydrotestosterone results in increased expression of BAX protein] (PMID 39332622)
- 3-(2,4-dichloro-5-methoxyphenyl)-2-sulfanyl-4(3H)-quinazolinone inhibits the reaction [ophiopogonin D results in increased expression of BAX protein] (PMID 35905946)
- 3-(2,4-dichloro-5-methoxyphenyl)-2-sulfanyl-4(3H)-quinazolinone inhibits the reaction [Polystyrenes analog results in increased expression of BAX protein] (PMID 37084995)
- [3-(2,4-dichloro-5-methoxyphenyl)-2-sulfanyl-4(3H)-quinazolinone co-treated with Dihydrotestosterone] results in decreased expression of BCL2 protein (PMID 39332622)
- 3-(2,4-dichloro-5-methoxyphenyl)-2-sulfanyl-4(3H)-quinazolinone inhibits the reaction [ophiopogonin D results in decreased expression of BCL2 protein] (PMID 35905946)
- 3-(2,4-dichloro-5-methoxyphenyl)-2-sulfanyl-4(3H)-quinazolinone inhibits the reaction [Polystyrenes analog results in decreased expression of BCL2 protein] (PMID 37084995)
- 3-(2,4-dichloro-5-methoxyphenyl)-2-sulfanyl-4(3H)-quinazolinone inhibits the reaction [Doxorubicin results in increased expression of BECN1 protein] (PMID 29729358)
- 3-(2,4-dichloro-5-methoxyphenyl)-2-sulfanyl-4(3H)-quinazolinone inhibits the reaction [TNF protein results in increased expression of BNIP3 protein] (PMID 34255241)
- 3-(2,4-dichloro-5-methoxyphenyl)-2-sulfanyl-4(3H)-quinazolinone inhibits the reaction [Polystyrenes analog results in increased expression of CASP3 protein] (PMID 37084995)
- 3-(2,4-dichloro-5-methoxyphenyl)-2-sulfanyl-4(3H)-quinazolinone inhibits the reaction [Polystyrenes analog results in increased expression of CASP9 protein] (PMID 37084995)
- 3-(2,4-dichloro-5-methoxyphenyl)-2-sulfanyl-4(3H)-quinazolinone inhibits the reaction [Arsenic Trioxide results in decreased expression of COX4I1 protein] (PMID 27318970)
- 3-(2,4-dichloro-5-methoxyphenyl)-2-sulfanyl-4(3H)-quinazolinone inhibits the reaction [Doxorubicin results in decreased expression of CS protein] (PMID 29729358)
- 3-(2,4-dichloro-5-methoxyphenyl)-2-sulfanyl-4(3H)-quinazolinone inhibits the reaction [Polystyrenes analog results in increased expression of CYCS protein] (PMID 37084995)
- 3-(2,4-dichloro-5-methoxyphenyl)-2-sulfanyl-4(3H)-quinazolinone affects the reaction [Dihydrotestosterone affects the phosphorylation of DNM1L protein] (PMID 39332622)
- 3-(2,4-dichloro-5-methoxyphenyl)-2-sulfanyl-4(3H)-quinazolinone affects the reaction [STUB1 protein affects the reaction [1-Methyl-4-phenylpyridinium results in increased expression of DNM1L protein]] (PMID 33472166)
- 3-(2,4-dichloro-5-methoxyphenyl)-2-sulfanyl-4(3H)-quinazolinone inhibits the reaction [1-Methyl-4-phenylpyridinium results in increased expression of DNM1L protein] (PMID 33472166)
- 3-(2,4-dichloro-5-methoxyphenyl)-2-sulfanyl-4(3H)-quinazolinone inhibits the reaction [Oxidopamine affects the localization of DNM1L protein] (PMID 22821850)
- 3-(2,4-dichloro-5-methoxyphenyl)-2-sulfanyl-4(3H)-quinazolinone inhibits the reaction [Polystyrenes analog results in increased expression of and results in increased phosphorylation of DNM1L protein] (PMID 37084995)
- 3-(2,4-dichloro-5-methoxyphenyl)-2-sulfanyl-4(3H)-quinazolinone inhibits the reaction [Dihydrotestosterone results in increased expression of FIS1 protein] (PMID 39332622)
- 3-(2,4-dichloro-5-methoxyphenyl)-2-sulfanyl-4(3H)-quinazolinone inhibits the reaction [Polystyrenes analog results in decreased expression of FIS1 protein] (PMID 37084995)
- 3-(2,4-dichloro-5-methoxyphenyl)-2-sulfanyl-4(3H)-quinazolinone inhibits the reaction [TNF protein results in increased expression of ICAM1 protein] (PMID 34255241)
- 3-(2,4-dichloro-5-methoxyphenyl)-2-sulfanyl-4(3H)-quinazolinone inhibits the reaction [ophiopogonin D results in increased expression of MAP1LC3B protein] (PMID 35905946)
- 3-(2,4-dichloro-5-methoxyphenyl)-2-sulfanyl-4(3H)-quinazolinone inhibits the reaction [Dihydrotestosterone results in increased expression of MFF protein] (PMID 39332622)
- 3-(2,4-dichloro-5-methoxyphenyl)-2-sulfanyl-4(3H)-quinazolinone inhibits the reaction [Polystyrenes analog results in decreased expression of MFN1 protein] (PMID 37084995)
- 3-(2,4-dichloro-5-methoxyphenyl)-2-sulfanyl-4(3H)-quinazolinone inhibits the reaction [Polystyrenes analog results in decreased expression of MFN2 protein] (PMID 37084995)
- 3-(2,4-dichloro-5-methoxyphenyl)-2-sulfanyl-4(3H)-quinazolinone inhibits the reaction [Arsenic Trioxide results in decreased expression of MKI67 mRNA] (PMID 27318970)
- 3-(2,4-dichloro-5-methoxyphenyl)-2-sulfanyl-4(3H)-quinazolinone inhibits the reaction [ophiopogonin D results in decreased expression of NFE2L2 protein] (PMID 35905946)
- 3-(2,4-dichloro-5-methoxyphenyl)-2-sulfanyl-4(3H)-quinazolinone inhibits the reaction [Doxorubicin results in decreased expression of NRF1 protein] (PMID 29729358)
- 3-(2,4-dichloro-5-methoxyphenyl)-2-sulfanyl-4(3H)-quinazolinone inhibits the reaction [Polystyrenes analog results in decreased expression of OPA1 protein] (PMID 37084995)
- 3-(2,4-dichloro-5-methoxyphenyl)-2-sulfanyl-4(3H)-quinazolinone inhibits the reaction [Arsenic Trioxide results in increased expression of PINK1 protein] (PMID 27318970)
- 3-(2,4-dichloro-5-methoxyphenyl)-2-sulfanyl-4(3H)-quinazolinone inhibits the reaction [Doxorubicin results in increased expression of PINK1 protein] (PMID 29729358)
- 3-(2,4-dichloro-5-methoxyphenyl)-2-sulfanyl-4(3H)-quinazolinone inhibits the reaction [ophiopogonin D results in increased expression of PINK1 protein] (PMID 35905946)
- 3-(2,4-dichloro-5-methoxyphenyl)-2-sulfanyl-4(3H)-quinazolinone inhibits the reaction [Doxorubicin results in decreased expression of PPARGC1A protein] (PMID 29729358)
- 3-(2,4-dichloro-5-methoxyphenyl)-2-sulfanyl-4(3H)-quinazolinone inhibits the reaction [Polystyrenes analog results in decreased expression of PPARGC1A protein] (PMID 37084995)
- 3-(2,4-dichloro-5-methoxyphenyl)-2-sulfanyl-4(3H)-quinazolinone inhibits the reaction [Doxorubicin results in increased expression of PRKN protein] (PMID 29729358)
- 3-(2,4-dichloro-5-methoxyphenyl)-2-sulfanyl-4(3H)-quinazolinone inhibits the reaction [Arsenic Trioxide results in decreased expression of PTGS2 mRNA] (PMID 27318970)
- 3-(2,4-dichloro-5-methoxyphenyl)-2-sulfanyl-4(3H)-quinazolinone inhibits the reaction [Arsenic Trioxide results in decreased expression of PTGS2 protein] (PMID 27318970)
- 3-(2,4-dichloro-5-methoxyphenyl)-2-sulfanyl-4(3H)-quinazolinone inhibits the reaction [Doxorubicin results in decreased expression of SQSTM1 protein] (PMID 29729358)
- 3-(2,4-dichloro-5-methoxyphenyl)-2-sulfanyl-4(3H)-quinazolinone inhibits the reaction [Doxorubicin results in decreased expression of TFAM protein] (PMID 29729358)
- 3-(2,4-dichloro-5-methoxyphenyl)-2-sulfanyl-4(3H)-quinazolinone inhibits the reaction [Doxorubicin results in decreased expression of VDAC1 protein] (PMID 29729358)

Effects on cell and tissue processes:
- [3-(2,4-dichloro-5-methoxyphenyl)-2-sulfanyl-4(3H)-quinazolinone results in decreased activity of DNM1L protein] which results in decreased apoptotic process, in HeLa Cells (PMID 18267088)
- 3-(2,4-dichloro-5-methoxyphenyl)-2-sulfanyl-4(3H)-quinazolinone results in decreased apoptotic process, in HeLa Cells (PMID 18267088)
- 3-(2,4-dichloro-5-methoxyphenyl)-2-sulfanyl-4(3H)-quinazolinone inhibits the reaction [bisphenol A results in decreased ATP biosynthetic process], in Embryonic Stem Cells, Myocytes, Cardiac (PMID 31830493)
- 3-(2,4-dichloro-5-methoxyphenyl)-2-sulfanyl-4(3H)-quinazolinone inhibits the reaction [Isoproterenol results in decreased ATP biosynthetic process], in Embryonic Stem Cells, Myocytes, Cardiac (PMID 31830493)
- 3-(2,4-dichloro-5-methoxyphenyl)-2-sulfanyl-4(3H)-quinazolinone affects the reaction [STUB1 protein affects the reaction [[1-Methyl-4-phenylpyridinium affects ATP metabolic process] which results in decreased abundance of Adenosine Triphosphate]], in Neurons, Cell Line, Tumor (PMID 33472166)
- 3-(2,4-dichloro-5-methoxyphenyl)-2-sulfanyl-4(3H)-quinazolinone inhibits the reaction [[1-Methyl-4-phenylpyridinium affects ATP metabolic process] which results in decreased abundance of Adenosine Triphosphate], in Neurons, Cell Line, Tumor (PMID 33472166)
- 3-(2,4-dichloro-5-methoxyphenyl)-2-sulfanyl-4(3H)-quinazolinone inhibits the reaction [[bisphenol F affects ATP metabolic process] which results in decreased abundance of Adenosine Triphosphate], in Embryonic Stem Cells, Myocytes, Cardiac (PMID 34023961)
- 3-(2,4-dichloro-5-methoxyphenyl)-2-sulfanyl-4(3H)-quinazolinone inhibits the reaction [[Isoproterenol affects ATP metabolic process] which results in decreased abundance of Adenosine Triphosphate], in Embryonic Stem Cells, Myocytes, Cardiac (PMID 34023961)
- 3-(2,4-dichloro-5-methoxyphenyl)-2-sulfanyl-4(3H)-quinazolinone inhibits the reaction [Doxorubicin results in decreased cell growth], in Heart Ventricles, Myocytes, Cardiac, Cell Line (PMID 29729358)
- 3-(2,4-dichloro-5-methoxyphenyl)-2-sulfanyl-4(3H)-quinazolinone inhibits the reaction [Polystyrenes analog results in decreased cell redox homeostasis], in Hep G2 Cells (PMID 37084995)
- 3-(2,4-dichloro-5-methoxyphenyl)-2-sulfanyl-4(3H)-quinazolinone affects the reaction [bisphenol A affects cellular calcium ion homeostasis], in Embryonic Stem Cells, Myocytes, Cardiac (PMID 31830493)
- 3-(2,4-dichloro-5-methoxyphenyl)-2-sulfanyl-4(3H)-quinazolinone affects the reaction [Isoproterenol affects cellular calcium ion homeostasis], in Embryonic Stem Cells, Myocytes, Cardiac (PMID 31830493)
- 3-(2,4-dichloro-5-methoxyphenyl)-2-sulfanyl-4(3H)-quinazolinone inhibits the reaction [bisphenol F affects cellular calcium ion homeostasis], in Embryonic Stem Cells, Myocytes, Cardiac (PMID 34023961)
- 3-(2,4-dichloro-5-methoxyphenyl)-2-sulfanyl-4(3H)-quinazolinone affects the reaction [STUB1 protein affects the reaction [1-Methyl-4-phenylpyridinium results in decreased cellular metabolic process]], in Neurons, Cell Line, Tumor (PMID 33472166)
- 3-(2,4-dichloro-5-methoxyphenyl)-2-sulfanyl-4(3H)-quinazolinone inhibits the reaction [1-Methyl-4-phenylpyridinium results in decreased cellular metabolic process], in Neurons, Cell Line, Tumor (PMID 33472166)
- 3-(2,4-dichloro-5-methoxyphenyl)-2-sulfanyl-4(3H)-quinazolinone inhibits the reaction [Acetaldehyde results in decreased cellular metabolic process], in Hep G2 Cells (PMID 35158046)
- 3-(2,4-dichloro-5-methoxyphenyl)-2-sulfanyl-4(3H)-quinazolinone inhibits the reaction [Acetaldehyde results in decreased cellular metabolic process], in Liver, Cell Line, Tumor (PMID 35158046)
- 3-(2,4-dichloro-5-methoxyphenyl)-2-sulfanyl-4(3H)-quinazolinone inhibits the reaction [Ethanol results in decreased cellular metabolic process], in Hep G2 Cells (PMID 35158046)
- 3-(2,4-dichloro-5-methoxyphenyl)-2-sulfanyl-4(3H)-quinazolinone inhibits the reaction [Ethanol results in decreased cellular metabolic process], in Liver, Cell Line, Tumor (PMID 35158046)
- 3-(2,4-dichloro-5-methoxyphenyl)-2-sulfanyl-4(3H)-quinazolinone promotes the reaction [2-(4-iodo-2,5-dimethoxyphenyl)-N-(2-methoxybenzyl)ethanamine results in decreased cellular metabolic process], in Neurons, Cell Line, Tumor (PMID 39956257)
- 3-(2,4-dichloro-5-methoxyphenyl)-2-sulfanyl-4(3H)-quinazolinone inhibits the reaction [TNF protein results in increased heterotypic cell-cell adhesion], in A549 Cells (PMID 34255241)
- 3-(2,4-dichloro-5-methoxyphenyl)-2-sulfanyl-4(3H)-quinazolinone inhibits the reaction [bisphenol A results in increased mitochondrial depolarization], in Embryonic Stem Cells, Myocytes, Cardiac (PMID 31830493)
- 3-(2,4-dichloro-5-methoxyphenyl)-2-sulfanyl-4(3H)-quinazolinone inhibits the reaction [Isoproterenol results in increased mitochondrial depolarization], in Embryonic Stem Cells, Myocytes, Cardiac (PMID 31830493)
- 3-(2,4-dichloro-5-methoxyphenyl)-2-sulfanyl-4(3H)-quinazolinone inhibits the reaction [bisphenol F results in increased mitochondrial fission], in Embryonic Stem Cells, Myocytes, Cardiac, Mitochondria (PMID 34023961)
- 3-(2,4-dichloro-5-methoxyphenyl)-2-sulfanyl-4(3H)-quinazolinone inhibits the reaction [Isoproterenol results in increased mitochondrial fission], in Embryonic Stem Cells, Myocytes, Cardiac, Mitochondria (PMID 34023961)
- 3-(2,4-dichloro-5-methoxyphenyl)-2-sulfanyl-4(3H)-quinazolinone inhibits the reaction [bisphenol A results in decreased mitochondrion organization], in Embryonic Stem Cells, Myocytes, Cardiac (PMID 31830493)
- 3-(2,4-dichloro-5-methoxyphenyl)-2-sulfanyl-4(3H)-quinazolinone inhibits the reaction [Isoproterenol results in decreased mitochondrion organization], in Embryonic Stem Cells, Myocytes, Cardiac (PMID 31830493)
- 3-(2,4-dichloro-5-methoxyphenyl)-2-sulfanyl-4(3H)-quinazolinone inhibits the reaction [Polystyrenes analog results in increased negative regulation of ATP biosynthetic process], in Hep G2 Cells (PMID 37084995)
- 3-(2,4-dichloro-5-methoxyphenyl)-2-sulfanyl-4(3H)-quinazolinone inhibits the reaction [Polystyrenes analog results in increased negative regulation of mitochondrial membrane potential], in Hep G2 Cells (PMID 37084995)
- 3-(2,4-dichloro-5-methoxyphenyl)-2-sulfanyl-4(3H)-quinazolinone inhibits the reaction [Trifluoperazine results in increased positive regulation of cell death], in Bone and Bones, Cell Line, Tumor (PMID 38360085)
- 3-(2,4-dichloro-5-methoxyphenyl)-2-sulfanyl-4(3H)-quinazolinone inhibits the reaction [[[Arsenic Trioxide results in increased positive regulation of mitophagy] which results in decreased expression of PTGS2 protein] which results in decreased positive regulation of cell population proliferation], in Hep G2 Cells (PMID 27318970)
- 3-(2,4-dichloro-5-methoxyphenyl)-2-sulfanyl-4(3H)-quinazolinone inhibits the reaction [Arsenic Trioxide results in increased positive regulation of mitophagy], in Hep G2 Cells (PMID 27318970)
- 3-(2,4-dichloro-5-methoxyphenyl)-2-sulfanyl-4(3H)-quinazolinone inhibits the reaction [[Arsenic Trioxide results in increased positive regulation of mitophagy] which results in decreased expression of PTGS2 protein], in Hep G2 Cells (PMID 27318970)
- 3-(2,4-dichloro-5-methoxyphenyl)-2-sulfanyl-4(3H)-quinazolinone results in increased positive regulation of protein targeting to mitochondrion, in Hep G2 Cells (PMID 27318970)
- [3-(2,4-dichloro-5-methoxyphenyl)-2-sulfanyl-4(3H)-quinazolinone results in increased positive regulation of protein targeting to mitochondrion] which affects the localization of PTGS2 protein, in Hep G2 Cells (PMID 27318970)
- Arsenic Trioxide inhibits the reaction [3-(2,4-dichloro-5-methoxyphenyl)-2-sulfanyl-4(3H)-quinazolinone results in increased positive regulation of protein targeting to mitochondrion], in Hep G2 Cells (PMID 27318970)
- Arsenic Trioxide inhibits the reaction [[3-(2,4-dichloro-5-methoxyphenyl)-2-sulfanyl-4(3H)-quinazolinone results in increased positive regulation of protein targeting to mitochondrion] which affects the localization of PTGS2 protein], in Hep G2 Cells (PMID 27318970)
- 3-(2,4-dichloro-5-methoxyphenyl)-2-sulfanyl-4(3H)-quinazolinone inhibits the reaction [Polystyrenes analog results in increased positive regulation of reactive oxygen species biosynthetic process], in Hep G2 Cells (PMID 37084995)
- 3-(2,4-dichloro-5-methoxyphenyl)-2-sulfanyl-4(3H)-quinazolinone inhibits the reaction [Arsenic Trioxide results in increased protein lipidation involved in autophagosome assembly], in Hep G2 Cells (PMID 27318970)
- 3-(2,4-dichloro-5-methoxyphenyl)-2-sulfanyl-4(3H)-quinazolinone inhibits the reaction [Doxorubicin results in increased reactive oxygen species biosynthetic process], in Heart Ventricles, Myocytes, Cardiac, Cell Line, Mitochondria (PMID 29729358)
- 3-(2,4-dichloro-5-methoxyphenyl)-2-sulfanyl-4(3H)-quinazolinone inhibits the reaction [Doxorubicin affects regulation of mitochondrial membrane potential], in Heart Ventricles, Myocytes, Cardiac, Cell Line (PMID 29729358)
